MNXR106025: Major Facilitator(MFS)

Reaction: propanoate [side 1] + all-trans-retinoate [side 2] = propanoate [side 2] + all-trans-retinoate [side 1]
Mass and charge balanced. Transport between compartments.
EC numbers: 2.A.1.13.1

The same reaction in each source database:
- BiGG r2123 (Major Facilitator(MFS)): Propionate (n-C3:0) [cytosol] + Retinoate [extracellular] = Propionate (n-C3:0) [extracellular] + Retinoate [cytosol]
- VMH r2123: all-trans-retinoate [cytosol] + Propionate [extracellular] => Propionate [cytosol] + all-trans-retinoate [extracellular]
